A KEGG ortholog group

## Pathways
  Meiosis - yeast (map04113)

## Functional classification
  KEGG Orthology (KO) > Brite Hierarchies > Protein families: metabolism > Protein kinases
  Enzymes > 2. Transferases > 2.7  Transferring phosphorus-containing groups > 2.7.11  Protein-serine/threonine kinases > 2.7.11.1  non-specific serine/threonine protein kinase
  Protein kinases > Serine/threonine kinases: CMGC group > GSK family [OT]

Name of this ortholog: serine/threonine-protein kinase MDS1/RIM11
KEGG ortholog K12766
Symbol: MDS1, RIM11
EC: 2.7.11.1

## Genes in model organisms
  Saccharomyces cerevisiae (budding yeast): RIM11

## Cross-references
  COG: COG0515

## References
  Kassir Y et al. Transcriptional regulation of meiosis in budding yeast. Int Rev Cytol 224:111-71 (2003) doi:10.1016/S0074-7696(05)24004-4
  Zhan XL et al. Essential functions of protein tyrosine phosphatases PTP2 and PTP3 and RIM11 tyrosine phosphorylation in Saccharomyces cerevisiae meiosis and sporulation. Mol Biol Cell 11:663-76 (2000) doi:10.1091/mbc.11.2.663
